4-aminobutyrate aminotransferase

Organism: Saccharomyces cerevisiae S288C

Subunits:
Acetylornithine aminotransferase, mitochondrial (ARG8, UniProt P18544), EC 2.6.1.11
Acetylornithine aminotransferase, mitochondrial (ARG8, UniProt P18544), 2 copies, EC 2.6.1.11

Reactions catalysed:
γ-Aminobutyric acid + Oxoglutaric acid <=> L-Glutamic acid + Succinic acid semialdehyde